Organism: Aspergillus fumigatus (strain ATCC MYA-4609 / CBS 101355 / FGSC A1100 / Af293) (Neosartorya fumigata)

Member: Nonribosomal peptide synthetase ftmA, gene ftmA, UniProt Q4WAW3, EC 6.3.3.-
  L-proline + L-tryptophan + 2 ATP = brevianamide F + 2 AMP + 2 diphosphate + 2 H(+) [RHEA:35935] PMID:16755625, PMID:24121553
  Function: Nonribosomal peptide synthetase; part of the gene cluster that mediates the biosynthesis of fumitremorgins (FTs), indole alkaloids that carry not only intriguing chemical structures, but also interesting biological and pharmacological activities (PubMed:16755625, PubMed:23649274, PubMed:24121553). The biosynthesis of fumitremorgin-type alkaloids begins by condensation of the two amino acids L-tryptophan and L-proline to brevianamide F, catalyzed by the non-ribosomal peptide synthetase ftmPS/ftmA (PubMed:16755625, PubMed:17464044, PubMed:24121553). Brevianamide F is then prenylated by the prenyltransferase ftmPT1/ftmB in the presence of dimethylallyl diphosphate, resulting in the formation of tryprostatin B. The three cytochrome P450 monooxygenases, ftmP450-1/ftmC, ftmP450-2/ftmE and ftmP450-3/ftmG, are responsible for the conversion of tryprostatin B to 6-hydroxytryprostatin B, tryprostatin A to fumitremorgin C and fumitremorgin C to 12,13-dihydroxyfumitremorgin C, respectively. The methyltransferase ftmMT/ftmD then methylates 6-hydroxytryprostatin B to produce tryprostatin A. FtmPT2/ftmH catalyzes the prenylation of 12,13-dihydroxyfumitre-morgin C in the presence of dimethylallyl diphosphate, resulting in the formation of fumitremorgin B. Fumitremorgin B is further converted to verruculogen by ftmOx1/ftmF via the insertion of an endoperoxide bond between the two prenyl moieties. In some fungal species, verruculogen is further converted to fumitremorgin A, but the enzymes involved in this step have not been identified yet (Probable).
  Evidence for the pathway: experimental (PMID:16755625, PMID:23649274, PMID:24121553)
Member: Tryprostatin B synthase ftmB, gene ftmB, UniProt Q4WAW7, EC 2.5.1.106, 3.4.11.17
  brevianamide F + dimethylallyl diphosphate = tryprostatin B + diphosphate [RHEA:35939] PMID:16000710, PMID:18635009, PMID:19113967, PMID:24121553
  an N-terminal L-tryptophanyl-L-alpha-aminoacyl-[peptide] + H2O => an N-terminal L-alpha-aminoacyl-[peptide] + L-tryptophan [RHEA:72999] PMID:18635009
  Evidence for the pathway: experimental (PMID:16000710, PMID:23649274, PMID:24121553)
Member: Tryprostatin B 6-hydroxylase ftmC, gene ftmC, UniProt Q4WAW5, EC 1.14.14.118
  tryprostatin B + reduced [NADPH--hemoprotein reductase] + O2 = 6-hydroxytryprostatin B + oxidized [NADPH--hemoprotein reductase] + H2O + H(+) [RHEA:35955] PMID:19226505, PMID:24121553
  Cofactors: heme
  Location: Membrane; Multi-pass membrane protein
  Evidence for the pathway: experimental (PMID:19226505, PMID:23649274, PMID:24121553)
Member: 6-hydroxytryprostatin B O-methyltransferase ftmD, gene ftmD, UniProt Q4WAW6, EC 2.1.1.293
  6-hydroxytryprostatin B + S-adenosyl-L-methionine = tryprostatin A + S-adenosyl-L-homocysteine + H(+) [RHEA:37903] PMID:23649274, PMID:24121553
  Evidence for the pathway: experimental (PMID:23649274, PMID:24121553)
Member: Fumitremorgin C synthase ftmE, gene ftmE, UniProt Q4WAW8, EC 1.14.-.-, 1.14.19.71
  tryprostatin A + reduced [NADPH--hemoprotein reductase] + O2 = fumitremorgin C + oxidized [NADPH--hemoprotein reductase] + 2 H2O + H(+) [RHEA:35963] PMID:19226505, PMID:24121553
  Cofactors: heme
  Location: Membrane; Single-pass membrane protein
  Evidence for the pathway: experimental (PMID:19226505, PMID:23649274, PMID:24121553)
Member: Verruculogen synthase ftmF, gene ftmF, UniProt Q4WAW9, EC 1.14.11.38
  fumitremorgin B + 2-oxoglutarate + AH2 + 2 O2 = verruculogen + succinate + A + CO2 + H2O [RHEA:35975] PMID:19763315, PMID:31117657
  Cofactors: Fe cation
  Function: Verruculogen synthase; part of the gene cluster that mediates the biosynthesis of fumitremorgins (FTs), indole alkaloids that carry not only intriguing chemical structures, but also interesting biological and pharmacological activities (PubMed:19763315, PubMed:23649274, PubMed:31117657). Within the pathway, ftmOx1/ftmF converts fumitremorgin B to verruculogen via the insertion of an endoperoxide bond between the two prenyl moieties (PubMed:19763315, PubMed:31117657). The biosynthesis of fumitremorgin-type alkaloids begins by condensation of the two amino acids L-tryptophan and L-proline to brevianamide F, catalyzed by the non-ribosomal peptide synthetase ftmPS/ftmA. Brevianamide F is then prenylated by the prenyltransferase ftmPT1/ftmB in the presence of dimethylallyl diphosphate, resulting in the formation of tryprostatin B. The three cytochrome P450 monooxygenases, ftmP450-1/ftmC, ftmP450-2/ftmE and ftmP450-3/ftmG, are responsible for the conversion of tryprostatin B to 6-hydroxytryprostatin B, tryprostatin A to fumitremorgin C and fumitremorgin C to 12,13-dihydroxyfumitremorgin C, respectively. The methyltransferase ftmMT/ftmD then methylates 6-hydroxytryprostatin B to produce tryprostatin A. FtmPT2/ftmH catalyzes the prenylation of 12,13-dihydroxyfumitre-morgin C in the presence of dimethylallyl diphosphate, resulting in the formation of fumitremorgin B. Fumitremorgin B is further converted to verruculogen by ftmOx1/ftmF via the insertion of an endoperoxide bond between the two prenyl moieties. In some fungal species, verruculogen is further converted to fumitremorgin A, but the enzymes involved in this step have not been identified yet (Probable).
  Evidence for the pathway: experimental (PMID:19763315, PMID:23649274, PMID:31117657)
Member: Fumitremorgin C monooxygenase ftmG, gene ftmG, UniProt Q4WAX0, EC 1.14.-.-, 1.14.14.119
  fumitremorgin C + 2 reduced [NADPH--hemoprotein reductase] + 2 O2 = 12alpha,13alpha-dihydroxyfumitremorgin C + 2 oxidized [NADPH--hemoprotein reductase] + 2 H2O + 2 H(+) [RHEA:35967] PMID:19226505, PMID:24121553
  Cofactors: heme
  Location: Membrane; Single-pass membrane protein
  Evidence for the pathway: experimental (PMID:19226505, PMID:23649274, PMID:24121553)
Member: 12-alpha,13-alpha-dihydroxyfumitremorgin C prenyltransferase ftmH, gene ftmH, UniProt Q4WAX1, EC 2.5.1.110
  12alpha,13alpha-dihydroxyfumitremorgin C + dimethylallyl diphosphate = fumitremorgin B + diphosphate [RHEA:35971] PMID:18683158
  Evidence for the pathway: experimental (PMID:18683158, PMID:23649274)
Member: Cytochrome P450 monooxygenase gliC, gene gliC, UniProt E9RCR4, EC 1.-.-.-
  Cofactors: heme
  Function: Cytochrome P450 monooxygenase; part of the gene cluster that mediates the biosynthesis of gliotoxin, a member of the epipolythiodioxopiperazine (ETP) class of toxins characterized by a disulfide bridged cyclic dipeptide (PubMed:15979823, PubMed:21612254). The first step in gliotoxin biosynthesis is the condensation of serine and phenylalanine to form the cyclo-L-phenylalanyl-L-serine diketopiperazine (DKP) by the NRPS gliP (PubMed:17154540, PubMed:21612254). GliP is also able to produce the DKP cyclo-L-tryptophanyl-L-serine, suggesting that the substrate specificity of the first adenylation (A) domain in gliP is sufficiently relaxed to accommodate both L-Phe and L-Trp (PubMed:23434416). The cytochrome P450 monooxygenase gliC has been shown to catalyze the subsequent hydroxylation of the alpha-carbon of L-Phe in cyclo-L-phenylalanyl-L-serine whereas the second cytochrome P450 enzyme, gliF, is presumably involved in the modification of the DKP side chain (PubMed:23434416, PubMed:24039048). The glutathione S-transferase (GST) gliG then forms a bis-glutathionylated biosynthetic intermediate which is responsible for the sulfurization of gliotoxin (PubMed:21513890, PubMed:21749092). This bis-glutathionylated intermediate is subsequently processed by the gamma-glutamyl cyclotransferase gliK to remove both gamma-glutamyl moieties (PubMed:22903976, PubMed:24039048). Subsequent processing via gliI yields a biosynthetic intermediate, which is N-methylated via the N-methyltransferase gliN, before the gliotoxin oxidoreductase gliT-mediated disulfide bridge closure (PubMed:20548963, PubMed:22936680, PubMed:24039048, PubMed:25062268). GliN-mediated amide methylation confers stability to ETP, damping the spontaneous formation of tri- and tetrasulfides (PubMed:25062268). Intracellular dithiol gliotoxin oxidized by gliT is subsequently effluxed by gliA (PubMed:26150413). Gliotoxin contributes to pathogenesis during invasive aspergillosis (PubMed:17601876, PubMed:18199036). In macrophages and neutrophils, gliotoxin showed inhibition of various different cell functions including cytokine production, antigen presentation, phagocytosis, and production of reactive oxygen species (PubMed:17601876).
  Evidence for the pathway: experimental (PMID:23434416)
Member: Cytochrome P450 monooxygenase gliF, gene gliF, UniProt Q4WMJ0, EC 1.-.-.-
  Cofactors: heme
  Location: Membrane; Single-pass membrane protein
  Function: Cytochrome P450 monooxygenase; part of the gene cluster that mediates the biosynthesis of gliotoxin, a member of the epipolythiodioxopiperazine (ETP) class of toxins characterized by a disulfide bridged cyclic dipeptide (PubMed:15979823, PubMed:21612254). The first step in gliotoxin biosynthesis is the condensation of serine and phenylalanine to form the cyclo-L-phenylalanyl-L-serine diketopiperazine (DKP) by the NRPS gliP (PubMed:17154540, PubMed:21612254). GliP is also able to produce the DKP cyclo-L-tryptophanyl-L-serine, suggesting that the substrate specificity of the first adenylation (A) domain in gliP is sufficiently relaxed to accommodate both L-Phe and L-Trp (PubMed:23434416). The cytochrome P450 monooxygenase gliC has been shown to catalyze the subsequent hydroxylation of the alpha-carbon of L-Phe in cyclo-L-phenylalanyl-L-serine whereas the second cytochrome P450 enzyme, gliF, is presumably involved in the modification of the DKP side chain (PubMed:23434416, PubMed:24039048). The glutathione S-transferase (GST) gliG then forms a bis-glutathionylated biosynthetic intermediate which is responsible for the sulfurization of gliotoxin (PubMed:21513890, PubMed:21749092). This bis-glutathionylated intermediate is subsequently processed by the gamma-glutamyl cyclotransferase gliK to remove both gamma-glutamyl moieties (PubMed:22903976, PubMed:24039048). Subsequent processing via gliI yields a biosynthetic intermediate, which is N-methylated via the N-methyltransferase gliN, before the gliotoxin oxidoreductase gliT-mediated disulfide bridge closure (PubMed:20548963, PubMed:22936680, PubMed:24039048, PubMed:25062268). GliN-mediated amide methylation confers stability to ETP, damping the spontaneous formation of tri- and tetrasulfides (PubMed:25062268). Intracellular dithiol gliotoxin oxidized by gliT is subsequently effluxed by gliA (PubMed:26150413). Gliotoxin contributes to pathogenesis during invasive aspergillosis (PubMed:17601876, PubMed:18199036). In macrophages and neutrophils, gliotoxin showed inhibition of various different cell functions including cytokine production, antigen presentation, phagocytosis, and production of reactive oxygen species (PubMed:17601876).
  Evidence for the pathway: curator inference (PMID:15979823)
Member: Glutathione S-transferase gliG, gene gliG, UniProt A4GYZ0, EC 2.5.1.18
  RX + glutathione = an S-substituted glutathione + a halide anion + H(+) [RHEA:16437] PMID:21513890, PMID:21749092
  Evidence for the pathway: experimental (PMID:21513890, PMID:21749092)
Member: Probable aminotransferase gliI, gene gliI, UniProt Q4WMJ9, EC 2.6.1.-
  Cofactors: pyridoxal 5'-phosphate
  Function: Probable aminotransferase; part of the gene cluster that mediates the biosynthesis of gliotoxin, a member of the epipolythiodioxopiperazine (ETP) class of toxins characterized by a disulfide bridged cyclic dipeptide (PubMed:15979823, PubMed:21612254). The first step in gliotoxin biosynthesis is the condensation of serine and phenylalanine to form the cyclo-L-phenylalanyl-L-serine diketopiperazine (DKP) by the NRPS gliP (PubMed:17154540, PubMed:21612254). GliP is also able to produce the DKP cyclo-L-tryptophanyl-L-serine, suggesting that the substrate specificity of the first adenylation (A) domain in gliP is sufficiently relaxed to accommodate both L-Phe and L-Trp (PubMed:23434416). The cytochrome P450 monooxygenase gliC has been shown to catalyze the subsequent hydroxylation of the alpha-carbon of L-Phe in cyclo-L-phenylalanyl-L-serine whereas the second cytochrome P450 enzyme, gliF, is presumably involved in the modification of the DKP side chain (PubMed:23434416, PubMed:24039048). The glutathione S-transferase (GST) gliG then forms a bis-glutathionylated biosynthetic intermediate which is responsible for the sulfurization of gliotoxin (PubMed:21513890, PubMed:21749092). This bis-glutathionylated intermediate is subsequently processed by the gamma-glutamyl cyclotransferase gliK to remove both gamma-glutamyl moieties (PubMed:22903976, PubMed:24039048). Subsequent processing via gliI yields a biosynthetic intermediate, which is N-methylated via the N-methyltransferase gliN, before the gliotoxin oxidoreductase gliT-mediated disulfide bridge closure (PubMed:20548963, PubMed:22936680, PubMed:24039048, PubMed:25062268). GliN-mediated amide methylation confers stability to ETP, damping the spontaneous formation of tri- and tetrasulfides (PubMed:25062268). Intracellular dithiol gliotoxin oxidized by gliT is subsequently effluxed by gliA (PubMed:26150413). Gliotoxin contributes to pathogenesis during invasive aspergillosis (PubMed:17601876, PubMed:18199036). In macrophages and neutrophils, gliotoxin showed inhibition of various different cell functions including cytokine production, antigen presentation, phagocytosis, and production of reactive oxygen species (PubMed:17601876).
  Evidence for the pathway: curator inference (PMID:15979823)
Member: Dipeptidase gliJ, gene gliJ, UniProt Q4WMJ8, EC 3.4.13.19
  an L-aminoacyl-L-amino acid + H2O = 2 an L-alpha-amino acid [RHEA:48940]
  Cofactors: Zn(2+)
  Function: Dipeptidase; part of the gene cluster that mediates the biosynthesis of gliotoxin, a member of the epipolythiodioxopiperazine (ETP) class of toxins characterized by a disulfide bridged cyclic dipeptide (PubMed:15979823, PubMed:21612254). The first step in gliotoxin biosynthesis is the condensation of serine and phenylalanine to form the cyclo-L-phenylalanyl-L-serine diketopiperazine (DKP) by the NRPS gliP (PubMed:17154540, PubMed:21612254). GliP is also able to produce the DKP cyclo-L-tryptophanyl-L-serine, suggesting that the substrate specificity of the first adenylation (A) domain in gliP is sufficiently relaxed to accommodate both L-Phe and L-Trp (PubMed:23434416). The cytochrome P450 monooxygenase gliC has been shown to catalyze the subsequent hydroxylation of the alpha-carbon of L-Phe in cyclo-L-phenylalanyl-L-serine whereas the second cytochrome P450 enzyme, gliF, is presumably involved in the modification of the DKP side chain (PubMed:23434416, PubMed:24039048). The glutathione S-transferase (GST) gliG then forms a bis-glutathionylated biosynthetic intermediate which is responsible for the sulfurization of gliotoxin (PubMed:21513890, PubMed:21749092). This bis-glutathionylated intermediate is subsequently processed by the gamma-glutamyl cyclotransferase gliK to remove both gamma-glutamyl moieties (PubMed:22903976, PubMed:24039048). Subsequent processing via gliI yields a biosynthetic intermediate, which is N-methylated via the N-methyltransferase gliN, before the gliotoxin oxidoreductase gliT-mediated disulfide bridge closure (PubMed:20548963, PubMed:22936680, PubMed:24039048, PubMed:25062268). GliN-mediated amide methylation confers stability to ETP, damping the spontaneous formation of tri- and tetrasulfides (PubMed:25062268). Intracellular dithiol gliotoxin oxidized by gliT is subsequently effluxed by gliA (PubMed:26150413). Gliotoxin contributes to pathogenesis during invasive aspergillosis (PubMed:17601876, PubMed:18199036). In macrophages and neutrophils, gliotoxin showed inhibition of various different cell functions including cytokine production, antigen presentation, phagocytosis, and production of reactive oxygen species (PubMed:17601876).
  Evidence for the pathway: curator inference (PMID:15979823)
Member: Gamma-glutamyl cyclotransferase gliK, gene gliK, UniProt E9R9Y3, EC 4.3.2.9
  an alpha-(gamma-L-glutamyl)-L-amino acid = 5-oxo-L-proline + an L-alpha-amino acid [RHEA:20505] PMID:22903976
  Location: Membrane; Single-pass membrane protein
  Evidence for the pathway: curator inference (PMID:15979823)
Member: O-methyltransferase gliM, gene gliM, UniProt Q4WMJ5, EC 2.1.1.-
  Function: O-methyltransferase; part of the gene cluster that mediates the biosynthesis of gliotoxin, a member of the epipolythiodioxopiperazine (ETP) class of toxins characterized by a disulfide bridged cyclic dipeptide (PubMed:15979823, PubMed:21612254). The first step in gliotoxin biosynthesis is the condensation of serine and phenylalanine to form the cyclo-L-phenylalanyl-L-serine diketopiperazine (DKP) by the NRPS gliP (PubMed:17154540, PubMed:21612254). GliP is also able to produce the DKP cyclo-L-tryptophanyl-L-serine, suggesting that the substrate specificity of the first adenylation (A) domain in gliP is sufficiently relaxed to accommodate both L-Phe and L-Trp (PubMed:23434416). The cytochrome P450 monooxygenase gliC has been shown to catalyze the subsequent hydroxylation of the alpha-carbon of L-Phe in cyclo-L-phenylalanyl-L-serine whereas the second cytochrome P450 enzyme, gliF, is presumably involved in the modification of the DKP side chain (PubMed:23434416, PubMed:24039048). The glutathione S-transferase (GST) gliG then forms a bis-glutathionylated biosynthetic intermediate which is responsible for the sulfurization of gliotoxin (PubMed:21513890, PubMed:21749092). This bis-glutathionylated intermediate is subsequently processed by the gamma-glutamyl cyclotransferase gliK to remove both gamma-glutamyl moieties (PubMed:22903976, PubMed:24039048). Subsequent processing via gliI yields a biosynthetic intermediate, which is N-methylated via the N-methyltransferase gliN, before the gliotoxin oxidoreductase gliT-mediated disulfide bridge closure (PubMed:20548963, PubMed:22936680, PubMed:24039048, PubMed:25062268). GliN-mediated amide methylation confers stability to ETP, damping the spontaneous formation of tri- and tetrasulfides (PubMed:25062268). Intracellular dithiol gliotoxin oxidized by gliT is subsequently effluxed by gliA (PubMed:26150413). Gliotoxin contributes to pathogenesis during invasive aspergillosis (PubMed:17601876, PubMed:18199036). In macrophages and neutrophils, gliotoxin showed inhibition of various different cell functions including cytokine production, antigen presentation, phagocytosis, and production of reactive oxygen species (PubMed:17601876).
  Evidence for the pathway: curator inference (PMID:15979823)
Member: N-methyltransferase gliN, gene gliN, UniProt Q4WMJ1, EC 2.1.1.-
  Function: N-methyltransferase; part of the gene cluster that mediates the biosynthesis of gliotoxin, a member of the epipolythiodioxopiperazine (ETP) class of toxins characterized by a disulfide bridged cyclic dipeptide (PubMed:15979823, PubMed:21612254). The first step in gliotoxin biosynthesis is the condensation of serine and phenylalanine to form the cyclo-L-phenylalanyl-L-serine diketopiperazine (DKP) by the NRPS gliP (PubMed:17154540, PubMed:21612254). GliP is also able to produce the DKP cyclo-L-tryptophanyl-L-serine, suggesting that the substrate specificity of the first adenylation (A) domain in gliP is sufficiently relaxed to accommodate both L-Phe and L-Trp (PubMed:23434416). The cytochrome P450 monooxygenase gliC has been shown to catalyze the subsequent hydroxylation of the alpha-carbon of L-Phe in cyclo-L-phenylalanyl-L-serine whereas the second cytochrome P450 enzyme, gliF, is presumably involved in the modification of the DKP side chain (PubMed:23434416, PubMed:24039048). The glutathione S-transferase (GST) gliG then forms a bis-glutathionylated biosynthetic intermediate which is responsible for the sulfurization of gliotoxin (PubMed:21513890, PubMed:21749092). This bis-glutathionylated intermediate is subsequently processed by the gamma-glutamyl cyclotransferase gliK to remove both gamma-glutamyl moieties (PubMed:22903976, PubMed:24039048). Subsequent processing via gliI yields a biosynthetic intermediate, which is N-methylated via the N-methyltransferase gliN, before the gliotoxin oxidoreductase gliT-mediated disulfide bridge closure (PubMed:20548963, PubMed:22936680, PubMed:24039048, PubMed:25062268). GliN-mediated amide methylation confers stability to ETP, damping the spontaneous formation of tri- and tetrasulfides (PubMed:25062268). Intracellular dithiol gliotoxin oxidized by gliT is subsequently effluxed by gliA (PubMed:26150413). Gliotoxin contributes to pathogenesis during invasive aspergillosis (PubMed:17601876, PubMed:18199036). In macrophages and neutrophils, gliotoxin showed inhibition of various different cell functions including cytokine production, antigen presentation, phagocytosis, and production of reactive oxygen species (PubMed:17601876).
  Evidence for the pathway: experimental (PMID:25062268)
Member: Nonribosomal peptide synthetase gliP, gene gliP, UniProt Q4WMJ7, EC 6.3.2.-
  Function: Nonribosomal peptide synthetase; part of the gene cluster that mediates the biosynthesis of gliotoxin, a member of the epipolythiodioxopiperazine (ETP) class of toxins characterized by a disulfide-bridged cyclic dipeptide (PubMed:15979823, PubMed:16757745, PubMed:16956378, PubMed:21612254). The first step in gliotoxin biosynthesis is the condensation of serine and phenylalanine to form the cyclo-L-phenylalanyl-L-serine diketopiperazine (DKP) by the NRPS gliP (PubMed:17154540, PubMed:21612254). GliP is also able to produce the DKP cyclo-L-tryptophanyl-L-serine, suggesting that the substrate specificity of the first adenylation (A) domain in gliP is sufficiently relaxed to accommodate both L-Phe and L-Trp (PubMed:23434416). The cytochrome P450 monooxygenase gliC has been shown to catalyze the subsequent hydroxylation of the alpha-carbon of L-Phe in cyclo-L-phenylalanyl-L-serine whereas the second cytochrome P450 enzyme, gliF, is presumably involved in the modification of the DKP side chain (PubMed:23434416, PubMed:24039048). The glutathione S-transferase (GST) gliG then forms a bis-glutathionylated biosynthetic intermediate which is responsible for the sulfurization of gliotoxin (PubMed:21513890, PubMed:21749092). This bis-glutathionylated intermediate is subsequently processed by the gamma-glutamyl cyclotransferase gliK to remove both gamma-glutamyl moieties (PubMed:22903976, PubMed:24039048). Subsequent processing via gliI yields a biosynthetic intermediate, which is N-methylated via the N-methyltransferase gliN, before the gliotoxin oxidoreductase gliT-mediated disulfide bridge closure (PubMed:20548963, PubMed:22936680, PubMed:24039048, PubMed:25062268). GliN-mediated amide methylation confers stability to ETP, damping the spontaneous formation of tri- and tetrasulfides (PubMed:25062268). Intracellular dithiol gliotoxin oxidized by gliT is subsequently effluxed by gliA (PubMed:26150413). Gliotoxin contributes to pathogenesis during invasive aspergillosis (PubMed:17601876, PubMed:18199036). In macrophages and neutrophils, gliotoxin showed inhibition of various different cell functions including cytokine production, antigen presentation, phagocytosis, and production of reactive oxygen species (PubMed:17601876).
  Evidence for the pathway: experimental (PMID:17154540)

Pathway: Mycotoxin biosynthesis in Aspergillus fumigatus (strain ATCC MYA-4609 / CBS 101355 / FGSC A1100 / Af293) (Neosartorya fumigata). (part 1 of 2)
